Relations of Homo sapiens H2AC14 in Comparative Toxicogenomics Database, through Pathway Commons

H2AC14 is affected by 2-palmitoylglycerol [PMID 37199045]; Licochalcone B [PMID 33647349]; N(alpha)-methyl-L-tryptophan [PMID 31054353]; aflatoxin B1 [PMID 27153756]; benzo[a]pyrene [PMID 22316170, 27901495]; berberine [PMID 27311644]; cannabidiol [PMID 33244087]; dexamethasone [PMID 25047013]; dioxygen [PMID 24236059, 26516004]; doxorubicin [PMID 29803840, 30031762]; graphene oxide [PMID 29348435]; hydroquinone [PMID 23416264]; kojic acid [PMID 16595896]; lucanthone [PMID 21148553]; methylisothiazolinone [PMID 31629900]; nickel sulfate [PMID 22714537]; silicon dioxide [PMID 23806026, 25351596]; sunitinib [PMID 31533062].